Regulator: AHR (aryl hydrocarbon receptor) (part 2 of 2)
Species: Homo sapiens
Database: CollecTRI2
Regulator class: DNA-binding transcription factor
Content: signed links from curated resources and from text mining of abstracts (ExTRI2); counts in brackets are statements of an increase or a decrease

Activated targets, continued:
- PTK6: ExTRI2; PMID 29991529
- OPA1: ExTRI2; PMID 28177702
- ALOX5: ExTRI2; PMID 37081886
- BECN1: ExTRI2; PMID 37653584
- CYP4F3: ExTRI2 (16 up, 0 down); PMID 19928584, 16153594, 29462476, 36368423, 12505305, 26259606, 16972784, 36601108 and 23 more
- ARL4C: ExTRI2; PMID 27796684
- IGFBP1: ExTRI2, GEREDB (4 up, 1 down); PMID 18827440, 18055878, 27226639
- CDK1: ExTRI2 (2 up, 0 down); PMID 10779392, 22266097
- SERPINE1: ExTRI2, NTNU Curated (8 up, 0 down); PMID 12111005, 37205451, 31877217
- CYP3A4: ExTRI2 (19 up, 8 down); PMID 28571685, 36017806, 9067484, 15788368, 18052847, 22978700, 22076448, 23831372 and 15 more
- TH: ExTRI2 (5 up, 0 down); PMID 19500377, 23296914, 22394336
- ATP6AP2: ExTRI2 (2 up, 0 down); PMID 25343458
- NMT2: ExTRI2 (2 up, 0 down); PMID 11731439
- SLC7A8: ExTRI2; PMID 37919525
- CHEK1: ExTRI2 (2 up, 0 down); PMID 23912710
- CCL4 (C-C motif chemokine ligand 4): ExTRI2 (2 up, 0 down); PMID 36273671, 36355934
- SULT1C4: ExTRI2; PMID 35010676
- IDO2: ExTRI2 (6 up, 0 down); PMID 37408267, 37287978, 37506544, 18694728, 25477879
- MCAM: ExTRI2; PMID 33537006
- CAV1: ExTRI2 (2 up, 0 down); PMID 25238970, 23333462, 27442426
- UGT1A8 (UDP glucuronosyltransferase family 1 member A8): ExTRI2 (2 up, 0 down); PMID 20053997, 22273977
- CXCL2: ExTRI2; PMID 28621325
- FCAR: ExTRI2 (3 up, 0 down); PMID 21911031
- IL23R: ExTRI2 (2 up, 0 down); PMID 21576463, 22177117
- HES1: ExTRI2; PMID 14722248, 29094188, 21226706
- MCL1: ExTRI2; PMID 35742838
- SLC6A19: ExTRI2 (3 up, 0 down); PMID 29522993
- SLC7A5: ExTRI2, Pavlidis2021 (8 up, 0 down); PMID 26944194, 26621329
- CXCL3: ExTRI2; PMID 36355934
- CTDSP1: ExTRI2; PMID 34079082
- GNRH1: ExTRI2; PMID 18032409, 17596564
- CCND1: ExTRI2, TRRUST, NTNU Curated (8 up, 3 down); PMID 24380854, 28398627, 31925646, 16489053, 24171117, 28874739, 37245164, 12761348 and 1 more
- SRXN1: ExTRI2 (2 up, 0 down); PMID 26408075
- POLL: ExTRI2; PMID 11733032
- CD79A: ExTRI2; PMID 25940157
- SPTSSA: ExTRI2; PMID 32029474
- FMO3: ExTRI2 (5 up, 2 down); PMID 32512500, 18765683, 23846873, 16214954, 20570689

Repressed targets (238):
- PPP1R15A: ExTRI2; PMID 33236922
- NGF: ExTRI2; PMID 36232555
- IL13: ExTRI2, TRRUST; PMID 22981205
- HRAS (HRas proto-oncogene, GTPase): ExTRI2 (1 up, 1 down); PMID 10860937
- MYH9: ExTRI2; PMID 33083460
- STMN3: ExTRI2; PMID 29758193
- PTK2: ExTRI2 (1 up, 1 down); PMID 19649566, 22665056
- TNFRSF4: ExTRI2; PMID 36056390
- IL23A: ExTRI2 (2 up, 1 down); PMID 26416282, 27067005, 37275215
- MID1: ExTRI2; PMID 27374890
- FLNA: ExTRI2; PMID 33717133
- FCER1A (Fc epsilon receptor Ia): ExTRI2 (0 up, 2 down); PMID 28376268
- CREG1: ExTRI2; PMID 25467400
- FASN: ExTRI2; PMID 37606634, 30856537
- PVR: ExTRI2 (1 up, 1 down); PMID 33504618
- SULT2A1: ExTRI2 (0 up, 2 down); PMID 9566755
- ZBTB7B (zinc finger and BTB domain containing 7B): ExTRI2; PMID 22981438, 37653406
- COL2A1: ExTRI2; PMID 32441123
- CD80 (CD80 molecule): ExTRI2 (1 up, 2 down); PMID 24749687, 37790313, 35461286, 19454665
- G6PC1: ExTRI2; PMID 34843781, 19074414
- JAK2: ExTRI2 (0 up, 4 down); PMID 14759523, 36774328, 24171117, 22978700
- TGFB2: ExTRI2, GEREDB (2 up, 2 down); PMID 19465936, 14752834, 14728982
- AXIN2 (axin 2): ExTRI2 (0 up, 3 down); PMID 28874739
- CD86: ExTRI2 (1 up, 3 down); PMID 24749687, 36273671, 35461286, 32112355
- DNAJC14: ExTRI2; PMID 15256435
- CES3 (carboxylesterase 3): ExTRI2 (0 up, 2 down); PMID 22429928, 23140643
- SIRT1: ExTRI2 (1 up, 4 down); PMID 37769996, 28336124, 35715069
- MAPK14: ExTRI2 (1 up, 1 down); PMID 30953345, 12637498
- IL7: ExTRI2; PMID 25799939
- KNG1: GEREDB; PMID 11549291
- TP53: ExTRI2, GEREDB (0 up, 8 down); PMID 11191113, 20478272, 15111621, 22044530, 17070097, 29431732, 24761888, 29274324 and 2 more
- RIPK1: ExTRI2; PMID 34015312
- TLR2: ExTRI2 (1 up, 2 down); PMID 34352786, 35926563, 20111744
- MYLK3: ExTRI2; PMID 29483826
- GHR (growth hormone receptor): ExTRI2 (0 up, 2 down); PMID 14759523, 22978700
- LHCGR: ExTRI2; PMID 15223135, 17594909
- PC: ExTRI2 (1 up, 2 down); PMID 7562952, 8806052
- NR1H4: ExTRI2; PMID 19737606
- FCGR2A: ExTRI2; PMID 29605671
- CD40LG: ExTRI2; PMID 36056390
- CD55: ExTRI2, NTNU Curated (0 up, 3 down); PMID 22553215
- IL21 (interleukin 21): ExTRI2, CytReg, GEREDB (4 up, 1 down); PMID 20676095, 36975775, 30026493
- CCNA2: ExTRI2; PMID 10773875
- PDK4 (pyruvate dehydrogenase kinase 4): ExTRI2; PMID 34843781
- SLC2A4: ExTRI2 (0 up, 4 down); PMID 38200540, 20181658
- SOX2: ExTRI2 (1 up, 1 down); PMID 27374890, 26242870
- NOS3: ExTRI2 (3 up, 3 down); PMID 18025053, 26790370, 32784365, 24614509, 27442426, 36757399
- CD34: ExTRI2; PMID 28049042
- SLC2A1: ExTRI2, GEREDB (0 up, 2 down); PMID 17872374, 30393078
- MIR96: ExTRI2; PMID 28079158
- TAS2R64P: ExTRI2 (0 up, 2 down); PMID 8168101, 9166778
- CRP (C-reactive protein): ExTRI2 (1 up, 2 down); PMID 19333233, 33167400, 19903824
- CLDN2: ExTRI2 (1 up, 1 down); PMID 29680209
- ICAM1: ExTRI2 (5 up, 6 down); PMID 18671994, 24752502, 31899186, 37147507, 36273671, 29094188, 34522247, 26519956
- S100B: ExTRI2; PMID 31760184
- ANG (angiogenin): ExTRI2; PMID 36347318
- GATA4: ExTRI2 (1 up, 1 down); PMID 22684894, 37485661
- MAG: ExTRI2; PMID 28851966
- RHOA: ExTRI2 (3 up, 3 down); PMID 19649566, 33936062, 30872677, 19158396, 24535918
- TSPO: ExTRI2; PMID 37172753
- CASP3: ExTRI2 (2 up, 2 down); PMID 27829271, 31925646, 33605487, 32711772
- MYB: ExTRI2; PMID 24171117
- ACE: ExTRI2; PMID 20359465
- AGT: ExTRI2 (1 up, 2 down); PMID 14644620, 25467400, 18598287
- IRF1: ExTRI2 (2 up, 1 down); PMID 37287978, 33204326, 21740303
- CYP3A5: ExTRI2 (4 up, 1 down); PMID 33408298, 21787672
- NUP62: ExTRI2; PMID 31812582
- CYP11A1: ExTRI2; PMID 15223135
- SOCS3: ExTRI2 (2 up, 4 down); PMID 26865635, 34755534, 24818665, 20707612, 32062438, 31748929
- AHSG: ExTRI2 (0 up, 3 down); PMID 26068716
- CCL17: ExTRI2; PMID 31356168
- WIF1: ExTRI2; PMID 21515334
- UCP1: ExTRI2 (0 up, 2 down); PMID 25907315, 31721030
- NLRP1: ExTRI2 (1 up, 1 down); PMID 37215119
- IRS2: ExTRI2; PMID 33431899
- VEGFA: ExTRI2, GEREDB (13 up, 24 down); PMID 19182260, 23831623, 24330582, 19617630, 26076680, 36347318, 18359762, 34210797 and 12 more
- COL1A1: ExTRI2; PMID 32799115
- PPP2R2D: ExTRI2 (2 up, 1 down); PMID 36241614
- RLN2: ExTRI2; PMID 19416221
- TNFRSF9: ExTRI2; PMID 36056390
- ELOVL3 (ELOVL fatty acid elongase 3): ExTRI2; PMID 28973660
- GSK3B: ExTRI2; PMID 27752740, 22684894
- SOX4: ExTRI2 (1 up, 2 down); PMID 26377202, 36428667, 22034498
- EDN1 (endothelin 1): ExTRI2 (1 up, 4 down); PMID 18212270, 16099489, 14644620
- BMAL1: ExTRI2 (0 up, 2 down); PMID 30076704, 28347186
- IL12B: ExTRI2, CytReg (1 up, 1 down); PMID 19703987, 26416282
- MYCN: ExTRI2 (1 up, 6 down); PMID 24586395, 4053401, 31431462, 38026169
- APOA1: ExTRI2; PMID 22727790
- PPARG: ExTRI2 (1 up, 4 down); PMID 14752834, 25304490, 16054899, 15050417, 31653699
- SLC12A1 (solute carrier family 12 member 1): ExTRI2; PMID 18606429
- SLC3A1: ExTRI2; PMID 32873097
- TFRC (transferrin receptor): ExTRI2 (0 up, 2 down); PMID 37709985
- NPC1 (NPC intracellular cholesterol transporter 1): ExTRI2 (0 up, 2 down); PMID 19131362
- IFNB1 (interferon beta 1): ExTRI2 (1 up, 1 down); PMID 27089381, 23738920
- RBL1 (RB transcriptional corepressor like 1): ExTRI2; PMID 11683414
- STAT3: ExTRI2 (1 up, 2 down); PMID 35280469, 30402330, 36989784, 31748929
- ESR2: ExTRI2, NTNU Curated (0 up, 3 down); PMID 15207704, 11500237
- LPL: ExTRI2, GEREDB (0 up, 4 down); PMID 18827440, 9414485
- HSPB1: ExTRI2, GEREDB (0 up, 3 down); PMID 14973392, 11174852
- NFKB1: ExTRI2; PMID 37769996, 28171546
- JUND: ExTRI2 (1 up, 3 down); PMID 35226727, 17952121, 24171117
- ALPL (alkaline phosphatase, biomineralization associated): ExTRI2; PMID 32441123
- CD84: ExTRI2; PMID 37287978, 29364159
- BDNF: ExTRI2, GEREDB (1 up, 3 down); PMID 19712055
- RSPO1: ExTRI2 (0 up, 3 down); PMID 19768455
- DAPL1: ExTRI2; PMID 33711284
- MME: ExTRI2 (2 up, 1 down); PMID 34522212
- BRCA1: ExTRI2, TRRUST, NTNU Curated (9 up, 18 down); PMID 18259752, 11782367, 16489025, 20631324, 22197621, 11191113, 31652854, 10506754 and 3 more
- IRS1 (insulin receptor substrate 1): ExTRI2; PMID 20181658
- KCNJ1: ExTRI2; PMID 18606429
- PAX5: ExTRI2; PMID 28978690
- JAK1: ExTRI2; PMID 36774328
- CTNNB1: ExTRI2 (6 up, 9 down); PMID 22123295, 28007558, 34210797, 22720799, 34752422, 29808276, 32546278, 33438493 and 8 more
- PTEN: ExTRI2; PMID 28103884
- STAT5A: ExTRI2; PMID 14759523, 22978700
- DMD: ExTRI2 (0 up, 2 down); PMID 16730384
- CD209: ExTRI2 (0 up, 2 down); PMID 31356168
- NANOG: ExTRI2 (0 up, 6 down); PMID 32169107, 34478649, 34009372, 28920102, 26883630, 28874739
- CXCR4: ExTRI2 (2 up, 6 down); PMID 25011475, 32731514, 36428667, 24563545, 30127998, 25826687, 33000272
- SNAI1: ExTRI2 (1 up, 4 down); PMID 23382382, 25226618
- CD19: ExTRI2, GEREDB (0 up, 2 down); PMID 7541987
- GATA3: ExTRI2, GEREDB (1 up, 1 down); PMID 20706985, 16301641
- CYP2C18: ExTRI2 (0 up, 7 down); PMID 9067484, 12433808, 12665258, 15788368
- BCL11A: ExTRI2; PMID 37477592
- SLCO1B1: ExTRI2, GEREDB; PMID 11752118, 11961056, 29222397
- CDKN2A: ExTRI2 (0 up, 3 down); PMID 15111621, 17070097, 35619220
- CTSD: ExTRI2, NTNU Curated (2 up, 8 down); PMID 11165043, 7786196, 12051661, 8524236, 7494865, 14973392, 10471301, 22014662
- SNCA: ExTRI2; PMID 31404530
- ABCC4 (ATP binding cassette subfamily C member 4 (PEL blood group)): ExTRI2, Pavlidis2021 (3 up, 1 down); PMID 20395535, 22155354, 27569425, 30098863
- PCK1: ExTRI2 (0 up, 5 down); PMID 22615911, 26396156, 34843781, 8475501
- SMAD4: ExTRI2; PMID 27060206
- ACE2: ExTRI2 (2 up, 4 down); PMID 33795851, 34404832, 36366535, 33872570, 32748812
- UROD: ExTRI2; PMID 15845371
- NPC1L1: ExTRI2 (0 up, 2 down); PMID 31417158
- TBX21: GEREDB; PMID 20706985
- VIM: ExTRI2 (2 up, 5 down); PMID 27060206, 26971374, 32546278, 23991859, 27752740, 23382382
- NFKB2: ExTRI2; PMID 28171546
- JUP: ExTRI2, NTNU Curated (0 up, 5 down); PMID 23690540
- DKK1: ExTRI2 (0 up, 2 down); PMID 28874739
- HSPA5: ExTRI2; PMID 15256435
- TFF1: ExTRI2; PMID 14973392, 10619402, 16972788
- GNRHR: ExTRI2; PMID 34954075
- PTGES: ExTRI2 (1 up, 1 down); PMID 15863442, 25137396
- TFAP2C: ExTRI2; PMID 29992488
- SLC1A2: ExTRI2 (1 up, 1 down); PMID 36573349
- BRS3: ExTRI2; PMID 16426703
- SULT1E1 (sulfotransferase family 1E member 1): ExTRI2 (0 up, 3 down); PMID 21828262
- MYH7: ExTRI2 (0 up, 2 down); PMID 16099489, 27163630
- PCK2: ExTRI2 (1 up, 1 down); PMID 23770670
- PRLR: ExTRI2; PMID 8806706
- AR (androgen receptor): ExTRI2 (5 up, 3 down); PMID 31586605, 19815066, 28671964, 36613955, 26154658, 37458746, 15041469, 23266674 and 1 more
- BACH2: ExTRI2; PMID 21296099, 23357550
- SGPL1: ExTRI2 (0 up, 2 down); PMID 17521869, 29572542
- ROCK2: ExTRI2; PMID 19158396
- NLRP3: ExTRI2 (1 up, 7 down); PMID 25141024, 31785945, 37529102, 35143820, 34868022, 32469177
- KCNMB1: ExTRI2 (0 up, 3 down); PMID 25576871
- FOS: ExTRI2, HTRI, TRRUST, GEREDB, DoRothEA_A (3 up, 5 down); PMID 10478842, 14973392, 33114603, 29302888, 12548657, 10619402, 36657432, 17020875 and 4 more
- HP: ExTRI2; PMID 19333233, 19737606
- CLOCK: ExTRI2 (0 up, 4 down); PMID 28347186, 37031728, 20106950, 31015483
- ACTA2: ExTRI2 (1 up, 1 down); PMID 36355934, 32799115
- GJA1: ExTRI2; PMID 23085979
- NKX2-5: ExTRI2; PMID 22684894
- CDH13: ExTRI2, GEREDB, NTNU Curated (0 up, 4 down); PMID 17324381, 12559965
- EXOSC1: ExTRI2; PMID 29758193
- IRF8 (interferon regulatory factor 8): ExTRI2; PMID 37477592
- PARD6A: ExTRI2 (0 up, 3 down); PMID 29992488
- SMOC2: ExTRI2, NTNU Curated (0 up, 7 down); PMID 19146932
- CYP2D6: ExTRI2 (1 up, 2 down); PMID 22978700, 17637504
- MMP12: ExTRI2; PMID 35619220
- WT1: ExTRI2; PMID 21863216
- KLK3: ExTRI2 (1 up, 1 down); PMID 12799773, 36613955, 12642156
- IL12A: ExTRI2; PMID 27783115
- CCL18: ExTRI2; PMID 25710172
- SNCAIP: ExTRI2; PMID 28621812
- AADAC: ExTRI2 (0 up, 2 down); PMID 22429928
- POU5F1: ExTRI2 (2 up, 14 down); PMID 34478649, 21262915, 26059097, 34009372, 26883630, 28920102, 36029422, 21740303 and 3 more
- RAC1 (Rac family small GTPase 1): ExTRI2; PMID 19158396
- ENO1: ExTRI2 (0 up, 3 down); PMID 30393078
- UTRN: ExTRI2; PMID 31755636, 35772287
- CXCL10: ExTRI2 (0 up, 4 down); PMID 28655636, 35926563, 32248720
- PPARA: ExTRI2 (2 up, 1 down); PMID 21849270, 15585952
- HMGCR: ExTRI2 (0 up, 2 down); PMID 19931295, 31676775
- DNMT1: ExTRI2 (0 up, 2 down); PMID 28336124
- KIR2DL3: ExTRI2; PMID 31212870
- CD83 (CD83 molecule): ExTRI2 (0 up, 3 down); PMID 32115260, 28765071, 35461286
- RELA: ExTRI2 (0 up, 3 down); PMID 25201625, 28171546
- NPPA: ExTRI2 (0 up, 2 down); PMID 16099489, 12970579
- HSPH1: ExTRI2; PMID 15256435
- BMPR2: ExTRI2; PMID 32684523
- CXCL12: ExTRI2 (0 up, 5 down); PMID 32731514, 36428667, 32395570, 6846825
- MAS1L: ExTRI2 (0 up, 3 down); PMID 36925201
- SREBF1: ExTRI2 (1 up, 1 down); PMID 37606634, 30856537, 36077780
- TEK: ExTRI2; PMID 36347318
- LTBP1: ExTRI2, GEREDB (0 up, 13 down); PMID 18508077, 15379962, 14762110, 18812170
- HEY2: ExTRI2; PMID 15256435
- TP73: ExTRI2; PMID 18524851
- BAX: ExTRI2 (4 up, 2 down); PMID 11455387, 24200861, 31925646, 11479581, 30987575, 29094188
- FN1: ExTRI2 (1 up, 2 down); PMID 23333462, 33800744, 23382382
- RB1: ExTRI2 (1 up, 3 down); PMID 22820424, 31262372, 10999956
- CA9: ExTRI2, TRRUST, GEREDB, Pavlidis2021 (1 up, 4 down); PMID 19154183
- MKI67: ExTRI2; PMID 31760184
- SLCO1A2: ExTRI2; PMID 11752118
- PGR: ExTRI2 (0 up, 2 down); PMID 7821706, 10619402, 10822009
- EBF1: ExTRI2; PMID 28978690
- RORC: ExTRI2, GEREDB (3 up, 4 down); PMID 20706985, 36809070, 37352327, 22888330, 25860963
- RNF182: ExTRI2; PMID 36686776
- HDAC9: ExTRI2; PMID 31672612
- SELL (selectin L): ExTRI2 (0 up, 3 down); PMID 19635034, 18382861
- CDKN2B: ExTRI2; PMID 17070097
- AADAT: ExTRI2; PMID 26013807
- PRKCA: ExTRI2; PMID 33738140
- RUNX2: ExTRI2 (1 up, 2 down); PMID 35582948, 37509715, 28007558, 31847600
- ACHE: ExTRI2 (0 up, 5 down); PMID 23426015, 33278027, 27374124, 24243026, 38164702
- APAF1: ExTRI2 (0 up, 2 down); PMID 18524851
- SLC5A5: ExTRI2 (0 up, 2 down); PMID 35002727, 26519956
- CLDN5: ExTRI2; PMID 34622690
- SHH: ExTRI2; PMID 29107893
- ESR1: ExTRI2 (11 up, 13 down); PMID 30314280, 12490138, 15119955, 16214954, 25522763, 8511776, 16955640, 3029898 and 21 more
- MIR429: ExTRI2; PMID 33811696
- DDIT3 (DNA damage inducible transcript 3): ExTRI2 (1 up, 1 down); PMID 30508555, 33236922
- AWAT1: ExTRI2; PMID 28973660
- CA3: ExTRI2, GEREDB (0 up, 5 down); PMID 15930751, 25467400
- XDH: ExTRI2 (1 up, 1 down); PMID 11243847
- NRP1 (neuropilin 1): ExTRI2 (1 up, 8 down); PMID 37808764, 38035105, 35981476
- CRYZ: ExTRI2 (5 up, 3 down); PMID 3409219, 20930371, 10334211, 2123743, 3708758
- EPO: ExTRI2 (2 up, 7 down); PMID 26561638, 10207038, 30205954, 9211913, 26325330
- CDC20: ExTRI2 (0 up, 4 down); PMID 34280616
- CXCR5: ExTRI2 (0 up, 2 down); PMID 37352327
- CXCL9: ExTRI2; PMID 35926563
- TNF: ExTRI2, CytReg, GEREDB (24 up, 16 down); PMID 25690886, 19703987, 15627257, 20181658, 17588258, 31401392, 31284759, 30056444 and 24 more
- PNPLA2: ExTRI2; PMID 23140643
- FOXM1: ExTRI2; PMID 32915464
- ALCAM (activated leukocyte cell adhesion molecule): ExTRI2; PMID 29758193
- SIRT3: ExTRI2 (1 up, 1 down); PMID 35715069, 23508103
- PER1: ExTRI2, GEREDB (0 up, 2 down); PMID 20106950
- CCL5: ExTRI2 (0 up, 9 down); PMID 23810773, 25201625, 35926563, 12200463, 31269229
- ALDH1A1: ExTRI2 (2 up, 4 down); PMID 26242870, 21262915, 10995752, 27130942, 22123295
- RARA: ExTRI2 (1 up, 1 down); PMID 16480812

Targets with no sign in the literature, given a positive sign by the database's default rules (132):
- A2M (alpha-2-macroglobulin): ExTRI2; PMID 25150061
- ABCB11 (ATP binding cassette subfamily B member 11): ExTRI2; PMID 29222397
- ADAM10 (ADAM metallopeptidase domain 10): ExTRI2; PMID 35183714
- AFMID (arylformamidase): IntAct; PMID 25453901
- AIP (AHR interacting HSP90 co-chaperone): ExTRI2; PMID 21512261
- AKR7A3 (aldo-keto reductase family 7 member A3): ExTRI2; PMID 18164116
- ALAS1 (5'-aminolevulinate synthase 1): ExTRI2; PMID 18657588
- ANXA5 (annexin A5): ExTRI2; PMID 31584984
- APLN (apelin): ExTRI2; PMID 37587341
- ARNT2 (aryl hydrocarbon receptor nuclear translocator 2): ExTRI2; PMID 22127542
- ATOH1 (atonal bHLH transcription factor 1): ExTRI2; PMID 36720468, 37039146
- BCL6 (BCL6 transcription repressor): ExTRI2; PMID 25769544
- BCRP1 (BCR pseudogene 1): ExTRI2; PMID 27771282
- BGLAP (bone gamma-carboxyglutamate protein): ExTRI2; PMID 31847600
- BLVRA (biliverdin reductase A): ExTRI2; PMID 18657588
- BTG2 (BTG anti-proliferation factor 2): ExTRI2; PMID 23196670
- CALCA (calcitonin related polypeptide alpha): ExTRI2; PMID 37539825
- CAP2 (cyclase associated actin cytoskeleton regulatory protein 2): ExTRI2; PMID 15598615
- CASP9 (caspase 9): ExTRI2; PMID 29094188
- CCL21 (C-C motif chemokine ligand 21): ExTRI2; PMID 37369391
- CCN2 (cellular communication network factor 2): ExTRI2; PMID 23196670
- CCND2 (cyclin D2): ExTRI2; PMID 21109937
- CDA (cytidine deaminase): ExTRI2; PMID 28011866
- CHKA (choline kinase alpha): ExTRI2; PMID 29737914
- CTSC (cathepsin C): ExTRI2; PMID 25467400
- CXCR2 (C-X-C motif chemokine receptor 2): ExTRI2; PMID 31492743
- CYB5A (cytochrome b5 type A): ExTRI2; PMID 27136898
- CYP2A6 (cytochrome P450 family 2 subfamily A member 6): ExTRI2; PMID 29338386
- CYP2C9 (cytochrome P450 family 2 subfamily C member 9): ExTRI2; PMID 21787672
- CYP4A11 (cytochrome P450 family 4 subfamily A member 11): ExTRI2; PMID 23948738
- DCT (dopachrome tautomerase): ExTRI2; PMID 33711628
- DGAT2 (diacylglycerol O-acyltransferase 2): ExTRI2; PMID 19737606
- DNAJB6 (DnaJ heat shock protein family (Hsp40) member B6): ExTRI2; PMID 29094188
- DNMT3L (DNA methyltransferase 3 like): ExTRI2; PMID 34520756
- E2F5 (E2F transcription factor 5): ExTRI2; PMID 21109937
- E2F6 (E2F transcription factor 6): ExTRI2; PMID 25467400
- ECE1 (endothelin converting enzyme 1): ExTRI2; PMID 37769996
- EGF (epidermal growth factor): ExTRI2; PMID 12548657
- EGLN1 (egl-9 family hypoxia inducible factor 1): ExTRI2; PMID 18072750
- ELAVL1 (ELAV like RNA binding protein 1): ExTRI2; PMID 28079158
- ENPP1 (ectonucleotide pyrophosphatase/phosphodiesterase 1): ExTRI2; PMID 25467400
- EPHX1 (epoxide hydrolase 1): ExTRI2; PMID 31575313, 15331171
- F13A1 (coagulation factor XIII A chain): ExTRI2; PMID 26232522
- FOXQ1 (forkhead box Q1): ExTRI2; PMID 23196670
- FSCN1 (fascin actin-bundling protein 1): ExTRI2; PMID 19340314
- FTO (FTO alpha-ketoglutarate dependent dioxygenase): ExTRI2; PMID 36878272
- GADD45A (growth arrest and DNA damage inducible alpha): ExTRI2; PMID 24258214
- GATM (glycine amidinotransferase): ExTRI2; PMID 25467400
- GH1 (growth hormone 1): ExTRI2, GEREDB; PMID 16188257, 24793433
- GPC1 (glypican 1): ExTRI2; PMID 15667827
- GPX2 (glutathione peroxidase 2): ExTRI2; PMID 18164116
- GSTM1 (glutathione S-transferase mu 1): ExTRI2; PMID 18164116
- GSTM4 (glutathione S-transferase mu 4): ExTRI2; PMID 25467400
- GZMB (granzyme B): ExTRI2; PMID 36640340
- HDAC8 (histone deacetylase 8): ExTRI2; PMID 27283490, 30701034
- HEY1 (hes related family bHLH transcription factor with YRPW motif 1): ExTRI2; PMID 32684523
- HIC1 (HIC ZBTB transcriptional repressor 1): ExTRI2; PMID 37310858
- HMGB1 (high mobility group box 1): ExTRI2; PMID 8268661
- HPX (hemopexin): ExTRI2; PMID 19737606
- HSP90AA1 (heat shock protein 90 alpha family class A member 1): ExTRI2; PMID 12548657
- ICOS (inducible T cell costimulator): ExTRI2; PMID 28320933
- IGF2 (insulin like growth factor 2): ExTRI2; PMID 31694515, 29094188
- IGF2BP2 (insulin like growth factor 2 mRNA binding protein 2): ExTRI2; PMID 35002727
- IGHD (immunoglobulin heavy constant delta): ExTRI2; PMID 25749007
- IL12RB1 (interleukin 12 receptor subunit beta 1): ExTRI2; PMID 37287978
- IL17C (interleukin 17C): ExTRI2; PMID 36471583
- IL21R (interleukin 21 receptor): ExTRI2; PMID 37287978
- IL36G (interleukin 36 gamma): ExTRI2; PMID 36471583
- IL4I1 (interleukin 4 induced 1): ExTRI2; PMID 34026337
- INSIG2 (insulin induced gene 2): ExTRI2; PMID 20005886
- INSR (insulin receptor): ExTRI2; PMID 35024308
- ISYNA1 (inositol-3-phosphate synthase 1): ExTRI2; PMID 31682781
- ITGAM (integrin subunit alpha M): ExTRI2; PMID 37790313
- ITK (IL2 inducible T cell kinase): ExTRI2; PMID 33936048
- KCNJ8 (potassium inwardly rectifying channel subfamily J member 8): ExTRI2; PMID 25467400
- KLRC1 (killer cell lectin like receptor C1): ExTRI2; PMID 35183714
- KRAS (KRas proto-oncogene, GTPase): ExTRI2; PMID 32166782
- KRT71 (keratin 71): ExTRI2; PMID 36471583
- LRP2 (LDL receptor related protein 2): ExTRI2; PMID 32112355
- LRRC25 (leucine rich repeat containing 25): ExTRI2; PMID 19737606
- MAP3K12 (mitogen-activated protein kinase kinase kinase 12): ExTRI2; PMID 30009782
- MAPK8IP1 (mitogen-activated protein kinase 8 interacting protein 1): ExTRI2; PMID 18367723
- ME1 (malic enzyme 1): ExTRI2; PMID 25467400
- MEF2B (myocyte enhancer factor 2B): ExTRI2; PMID 25769544
- MFSD2A (MFSD2 lysolipid transporter A, lysophospholipid): ExTRI2, TRRUST, NTNU Curated; PMID 21736709
- MGST1 (microsomal glutathione S-transferase 1): ExTRI2; PMID 17521869
- MIR375 (microRNA 375): ExTRI2; PMID 33754048
- MS4A7 (membrane spanning 4-domains A7): ExTRI2; PMID 26232522
- MYD88 (MYD88 innate immune signal transduction adaptor): ExTRI2; PMID 36989784
- NAT1 (N-acetyltransferase 1): ExTRI2; PMID 22644701
- NCAM1 (neural cell adhesion molecule 1): ExTRI2; PMID 34559190
- NCF4 (neutrophil cytosolic factor 4): ExTRI2; PMID 23478803
- NCOR2 (nuclear receptor corepressor 2): ExTRI2; PMID 31262372
- NELFCD (negative elongation factor complex member C/D): ExTRI2; PMID 16301641
- NPY (neuropeptide Y): ExTRI2; PMID 23871856
- NR2F1 (nuclear receptor subfamily 2 group F member 1): ExTRI2; PMID 24847019
- NRF1 (nuclear respiratory factor 1): ExTRI2; PMID 31543430
- NRIP1 (nuclear receptor interacting protein 1): ExTRI2; PMID 30813617, 16391242
- NT5E (5'-nucleotidase ecto): ExTRI2; PMID 32409602
- OVOL2 (ovo like zinc finger 2): ExTRI2; PMID 36725458
- P4HB (prolyl 4-hydroxylase subunit beta): ExTRI2; PMID 31584984
- PAEP (progestagen associated endometrial protein): GEREDB; PMID 15886252
- PDGFA (platelet derived growth factor subunit A): ExTRI2; PMID 23625689
- PDGFRB (platelet derived growth factor receptor beta): ExTRI2; PMID 25150061
- PDK1 (pyruvate dehydrogenase kinase 1): ExTRI2; PMID 25467400
- PGP (phosphoglycolate phosphatase): ExTRI2; PMID 12204584
- POU2F1 (POU class 2 homeobox 1): ExTRI2; PMID 22166890
- PPID (peptidylprolyl isomerase D): ExTRI2; PMID 12548657
- RARG (retinoic acid receptor gamma): ExTRI2; PMID 21109937
- RRBP1 (ribosome binding protein 1): ExTRI2; PMID 14722248
- S100A4 (S100 calcium binding protein A4): ExTRI2; PMID 22981438
- SDCBP (syndecan binding protein): ExTRI2; PMID 17521869
- SELENBP1 (selenium binding protein 1): ExTRI2; PMID 23500078
- SEMA3A (semaphorin 3A): ExTRI2; PMID 37838333
- SLC10A1 (solute carrier family 10 member 1): ExTRI2; PMID 22166890, 29222397
- SLC22A1 (solute carrier family 22 member 1): ExTRI2; PMID 29222397
- SLC22A7 (solute carrier family 22 member 7): ExTRI2; PMID 29222397
- SLC35A3 (solute carrier family 35 member A3): ExTRI2; PMID 25467400
- SLC47A1 (solute carrier family 47 member 1): ExTRI2; PMID 29222397
- SLCO1B3 (solute carrier organic anion transporter family member 1B3): ExTRI2; PMID 29222397
- SLPI (secretory leukocyte peptidase inhibitor): ExTRI2; PMID 37287978
- SOX11 (SRY-box transcription factor 11): ExTRI2; PMID 19465110
- SPRR2A (small proline rich protein 2A): ExTRI2; PMID 36471583
- TCEAL1 (transcription elongation factor A like 1): ExTRI2; PMID 24258214
- TET2 (tet methylcytosine dioxygenase 2): ExTRI2; PMID 36314527
- TG (thyroglobulin): ExTRI2; PMID 16291828
- TIGIT (T cell immunoreceptor with Ig and ITIM domains): ExTRI2; PMID 32668241
- TIMP1 (TIMP metallopeptidase inhibitor 1): ExTRI2; PMID 33605487
- TNFRSF18 (TNF receptor superfamily member 18): ExTRI2; PMID 18382861
- TNFRSF8 (TNF receptor superfamily member 8): ExTRI2; PMID 23230817
- TNFSF15 (TNF superfamily member 15): ExTRI2; PMID 34974051
- TYRP1 (tyrosinase related protein 1): ExTRI2; PMID 33711628
